Pathway: dUMP biosynthesis
Organism: Helicobacter pylori (strain DSM 105292 / G27)

Class: Pyrimidine metabolism

Sub-pathway: dUMP from dCTP (dUTP route)
Step 1 of 2: dCTP deaminase, gene dcd (HPG27_1025), UniProt B5Z879, EC 3.5.4.13
  dCTP + H2O + H(+) = dUTP + NH4(+) [RHEA:22680]
  Evidence for the pathway: by sequence model
